Pyruvate metabolism (pathway)

ModelSEED model template for Gram-negative bacteria, version 7. Each reaction is followed by the functional roles that bring it into a model.

Pyruvate + TPP + H+ => CO2 + 2-Hydroxyethyl-ThPP (rxn00011; conditional)
  requires: Acetolactate synthase small subunit (EC 2.2.1.6), Xanthomonadales type OR Acetolactate synthase, catabolic (EC 2.2.1.6) OR (Pyruvate decarboxylase (EC 4.1.1.1) AND Pyruvate dehydrogenase E1 component alpha subunit (EC 1.2.4.1) AND Pyruvate dehydrogenase E1 component (EC 1.2.4.1) AND Pyruvate dehydrogenase E1 component beta subunit (EC 1.2.4.1)) OR Acetolactate synthase small subunit (EC 2.2.1.6) OR Acetolactate synthase large subunit (EC 2.2.1.6)
ATP + Phosphate + Pyruvate => PPi + AMP + Phosphoenolpyruvate + 2 H+ (rxn00151; conditional)
  requires: Pyruvate,phosphate dikinase (EC 2.7.9.1)
ATP + Oxaloacetate => ADP + CO2 + Phosphoenolpyruvate (rxn00247; conditional)
  requires: Phosphoenolpyruvate carboxykinase [ATP] (EC 4.1.1.49)
PPi + Oxaloacetate => Phosphate + CO2 + Phosphoenolpyruvate (rxn00252; conditional)
  requires: phosphoenolpyruvate carboxykinase (diphosphate) (EC 4.1.1.38)
Oxaloacetate + GTP => CO2 + GDP + Phosphoenolpyruvate (rxn00305; conditional)
  requires: Phosphoenolpyruvate carboxykinase [GTP] (EC 4.1.1.32)
Oxaloacetate + ITP => CO2 + Phosphoenolpyruvate + IDP (rxn00519; conditional)
CO2 + Pyruvate <=> H+ + enol-Oxaloacetate (rxn00164; conditional)
O2 + Phosphate + Pyruvate + H+ => CO2 + H2O2 + Acetylphosphate (rxn00152; conditional)
  requires: Pyruvate oxidase (EC 1.2.3.3)
H2O + Acetylphosphate => Phosphate + Acetate + H+ (rxn00227; conditional)
  requires: Acylphosphate phosphohydrolase (EC 3.6.1.7), putative OR Acylphosphate phosphohydrolase (EC 3.6.1.7)
ADP + Phosphate + Acetyl-CoA => ATP + CoA + Acetate (rxn00172; conditional)
  requires: Acetyl-CoA synthetase (ADP-forming) alpha chain (EC 6.2.1.13) OR Acetyl-CoA synthetase (ADP-forming) beta chain (EC 6.2.1.13) OR Acetyl-CoA synthetase (ADP-forming) alpha and beta chains, putative
CoA + Pyruvate => Acetyl-CoA + Formate (rxn00157; conditional)
  requires: Pyruvate formate-lyase (EC 2.3.1.54)
O2 + CoA + Pyruvate + H+ => CO2 + Acetyl-CoA + H2O2 (rxn00156; conditional)
H2O + Acetyl-CoA => CoA + Acetate + H+ (rxn00170; conditional)
PPi + Acetate <=> Phosphate + Acetylphosphate (rxn00230; conditional)
  requires: acetate kinase (diphosphate) (EC 2.7.2.12)
CoA + Acetyl adenylate <=> AMP + Acetyl-CoA + H+ (rxn00176; conditional)
ATP + Acetyl-CoA + H2CO3 => ADP + Phosphate + H+ + Malonyl-CoA (rxn00533; conditional)
  requires: Biotin carboxylase (EC 6.3.4.14) OR Biotin carboxyl carrier protein OR Acetyl-coenzyme A carboxyl transferase alpha chain (EC 6.4.1.2) OR Acetyl-coenzyme A carboxyl transferase beta chain (EC 6.4.1.2)
H2O + Acetyl-CoA + 2-Oxoglutarate => CoA + H+ + Homocitrate (rxn00202; conditional)
  requires: Homocitrate synthase (EC 2.3.3.14) AND Homocitrate synthase omega subunit (EC 2.3.3.14)
Acetyl-CoA + Propionate <=> Acetate + Propionyl-CoA (rxn00677; conditional)
ATP + Acetate => PPi + Acetyl adenylate (rxn00226; conditional)
CoA + H+ + (R)-2-Ethylmalate <=> H2O + Acetyl-CoA + 2-Oxobutyrate (rxn00739; conditional)
CoA + S-Acetyldihydrolipoamide => Acetyl-CoA + Dihydrolipoamide (rxn01871; conditional)
  requires: Dihydrolipoamide acetyltransferase component of pyruvate dehydrogenase complex (EC 2.3.1.12)
Lipoamide + 2-Hydroxyethyl-ThPP => TPP + S-Acetyldihydrolipoamide (rxn02342; conditional)
  requires: Pyruvate dehydrogenase E1 component (EC 1.2.4.1) AND Pyruvate dehydrogenase E1 component alpha subunit (EC 1.2.4.1) AND Pyruvate dehydrogenase E1 component beta subunit (EC 1.2.4.1)
H2O + NAD + L-Lactaldehyde <=> NADH + 2 H+ + L-Lactate (rxn01053; conditional)
  requires: Aldehyde dehydrogenase B (EC 1.2.1.22) OR Lactaldehyde dehydrogenase involved in fucose or rhamnose utilization (EC 1.2.1.22) OR Aldehyde dehydrogenase A (EC 1.2.1.22) OR Predicted lactaldehyde dehydrogenase (EC 1.2.1.22)
2 Cytochrome c3+ + L-Lactate <=> Pyruvate + 2 H+ + 2 Cytochrome c2+ (rxn00145; conditional)
  requires: L-lactate dehydrogenase (EC 1.1.2.3) OR L-lactate dehydrogenase
ATP + Pyruvate + H2CO3 <=> ADP + Phosphate + Oxaloacetate + H+ (rxn00250; conditional)
  requires: (Pyruvate carboxyl transferase subunit B (EC 6.4.1.1) AND Pyruvate carboxylase subunit A (EC 6.4.1.1) AND Pyruvate carboxylase subunit B (biotin-containing) (EC 6.4.1.1) AND pyruvate carboxylase (EC 6.4.1.1) AND Pyruvate carboxyl transferase (EC 6.4.1.1) AND Pyruvate carboxylase subunit B (EC 6.4.1.1) AND Pyruvate carboxyl transferase subunit A (EC 6.4.1.1)) OR Pyruvate:Oxaloacetate transcarboxylase domain protein / Biotin carboxyl carrier protein OR Pyruvate:Oxaloacetate transcarboxylase domain protein
Oxaloacetate + H+ => CO2 + Pyruvate (rxn00162; conditional)
  requires: Oxaloacetate decarboxylase involved in citrate fermentation, predicted (EC 4.1.1.3) AND Oxaloacetate decarboxylase involved in citrate fermentation (EC 4.1.1.3) AND Oxaloacetate decarboxylase alpha chain (EC 4.1.1.3) AND Oxaloacetate decarboxylase beta chain (EC 4.1.1.3) AND Oxaloacetate decarboxylase gamma chain (EC 4.1.1.3) AND oxaloacetate decarboxylase (EC 4.1.1.3) AND Oxaloacetate decarboxylase, divalent-cation-dependent (EC 4.1.1.3)
H2O + Pyruvate + Q => CO2 + Acetate + QH2 (rxn12210; gapfilling)
H2O + NAD + D-Lactaldehyde <=> NADH + 2 H+ + D-Lactate (rxn01273; conditional)
2 Cytochrome c3+ + D-Lactate <=> Pyruvate + 2 H+ + 2 Cytochrome c2+ (rxn00146; conditional)
  requires: D-lactate dehydrogenase (cytochrome) (EC 1.1.2.4) OR D-Lactate dehydrogenase, cytochrome c-dependent (EC 1.1.2.4)
H2O + NAD + 2-Oxopropanal <=> NADH + Pyruvate + 2 H+ (rxn00149; conditional)
H2O + NADP + 2-Oxopropanal <=> NADPH + Pyruvate + 2 H+ (rxn00150; conditional)
NAD + L-Malate => NADH + CO2 + Pyruvate (rxn00159; conditional)
  requires: Malolactic enzyme (EC 1.-.-.-) OR NAD-dependent malic enzyme (EC 1.1.1.38)
NADP + L-Malate => NADPH + CO2 + Pyruvate (rxn00161; conditional)
  requires: NADP-dependent malic enzyme (EC 1.1.1.40)
NAD + L-Lactate <=> NADH + Pyruvate + H+ (rxn00499; conditional)
  requires: L-lactate dehydrogenase (EC 1.1.1.27) OR L-lactate dehydrogenase
NAD + D-Lactate <=> NADH + Pyruvate + H+ (rxn00500; conditional)
  requires: D-lactate dehydrogenase (EC 1.1.1.28) OR D-lactate dehydrogenase
Oxaloacetate + L-Lactate <=> Pyruvate + L-Malate (rxn01054; conditional)
NADP + L-Malate <=> NADPH + Oxaloacetate + H+ (rxn00249; conditional)
FAD + H+ + L-Malate <=> Oxaloacetate + FADH2 (rxn00935; conditional)
  requires: Malate:quinone oxidoreductase (EC 1.1.5.4)
L-Malate <=> H2O + Fumarate (rxn00799; conditional)
  requires: Fumarate hydratase class I, aerobic (EC 4.2.1.2) OR Fumarate hydratase class I (EC 4.2.1.2) OR Fumarate hydratase class I, anaerobic (EC 4.2.1.2) OR Fumarate hydratase class II (EC 4.2.1.2) OR Fumarate hydratase class I, beta region (EC 4.2.1.2) OR Fumarate hydratase class I, alpha region (EC 4.2.1.2)
H2O + (R)-S-Lactoylglutathione => GSH + H+ + D-Lactate (rxn01274; conditional)
  requires: Hydroxyacylglutathione hydrolase (EC 3.1.2.6)
L-Lactate <=> D-Lactate (rxn01057; conditional)
  requires: LarA: implicated in lactate racemization
NADP + L-Lactaldehyde <=> NADPH + H+ + 2-Oxopropanal (rxn01618; conditional)
  requires: NADPH-dependent methylglyoxal reductase (D-lactaldehyde dehydrogenase) OR Methylglyoxal reductase (EC 1.1.1.283)
H2O + 2-Oxopropanal <=> H+ + D-Lactate (rxn08659; conditional)
NAD + D-Lactaldehyde <=> NADH + H+ + 2-Oxopropanal (rxn01831; conditional)
  requires: Hydroxypyruvate reductase (EC 1.1.1.81) OR Glyoxylate reductase (EC 1.1.1.79) OR methylglyoxal reductase (NADH-dependent) (EC 1.1.1.78) OR glyoxylate reductase (NADP+) (EC 1.1.1.79)
(R)-S-Lactoylglutathione <=> GSH + 2-Oxopropanal (rxn01834; conditional)
  requires: Lactoylglutathione lyase (EC 4.4.1.5) OR Possible glyoxylase family protein (Lactoylglutathione lyase) (EC 4.4.1.5)
enol-Oxaloacetate <=> H2O + 2-Butynedioic acid (rxn02917; conditional)
H2O + H+ + 2-Butynedioic acid => CO2 + Pyruvate (rxn00163; conditional)
Succinate + Q <=> Fumarate + QH2 (rxn06109; conditional)
O2 + L-Lactate => H2O + CO2 + Acetate (rxn00229; conditional)
H2O + NAD + Acetaldehyde => NADH + Acetate + 2 H+ (rxn00506; conditional)
  requires: Aldehyde dehydrogenase (EC 1.2.1.3)
H2O + NADP + Acetaldehyde => NADPH + Acetate + 2 H+ (rxn00507; conditional)
  requires: Uncharacterized oxidoreductase YghA AND Putative NAD(P)-dependent oxidoreductase EC-YbbO AND NADPH-dependent broad range aldehyde dehydrogenase YqhD AND Aldehyde dehydrogenase B (EC 1.2.1.22)
L-Lactate <=> Formate + Acetaldehyde (rxn00542; conditional)
H2O + Acetaldehyde + Pyrroloquinoline-quinone <=> Acetate + H+ + PQQH2 (rxn00749; conditional)
H2O + Acetyl-CoA + 2-Oxovalerate => CoA + H+ + 2-Propylmalate (rxn03432; gapfilling)